Organism: Dorea longicatena DSM 13814
Source: RegPrecise 3
Regulator type: RNA regulatory element
Size: 5 genes in 2 operons
Method: comparative genomics reconstruction; positions are relative to the first gene's start codon

Regulated operons:
- ribU. Element: AGATTCTTCGGGGCA... at -315 (score 101.3). Genes: ribU (DORLON_02252): Substrate-specific component RibU of riboflavin ECF transporter.
- ribD-ribE-ribBA-ribH. Element: ACGAAATCTTCAGGG... at -280 (score 111.5). Genes: ribD (DORLON_02764): Diaminohydroxyphosphoribosylaminopyrimidine deaminase (EC 3.5.4.26) / 5-amino-6-(5-phosphoribosylamino)uracil reductase (EC 1.1.1.193); ribE (DORLON_02763): Riboflavin synthase alpha chain (EC 2.5.1.9); ribBA (DORLON_02762): 3,4-dihydroxy-2-butanone 4-phosphate synthase / GTP cyclohydrolase II (EC 3.5.4.25); ribH (DORLON_02761): 6,7-dimethyl-8-ribityllumazine synthase (EC 2.5.1.9).

Regulon: FMN regulon
Biological process: Riboflavin biosynthesis
Effector: Flavin mononucleotide
Regulator family: RF00050
Regulog: FMN - Clostridia-3
